ARR1 (SGD:S000006403)
Organism: Saccharomyces cerevisiae S288C
Type: Gene Ontology causal activity model

Annotated activities:
- ARR1 has DNA binding [direct assay: PMID 24358276]
- ARR1 has DNA-binding transcription activator activity, RNA polymerase II-specific [mutant phenotype: PMID 18593383]
- ARR1 has RNA polymerase II cis-regulatory region sequence-specific DNA binding [direct assay: PMID 18593383]
- ARR1 acts in positive regulation of transcription by RNA polymerase II (input arsenic(3+); input ARR2) [mutant phenotype: PMID 14978214]
- ARR1 acts in positive regulation of transcription by RNA polymerase II (input ARR3) [mutant phenotype: PMID 11527213, PMID 18593383]
- ARR1 acts in positive regulation of transcription by RNA polymerase II (input ARR2) [mutant phenotype: PMID 18593383]
- ARR1 acts in positive regulation of transcription by RNA polymerase II (part of cellular response to arsenic-containing substance) [genetic interaction, mutant phenotype: PMID 11527213, PMID 14978214, PMID 18593383]
- ARR1 acts in positive regulation of transcription by RNA polymerase II (input ARR3; input arsenic(3+)) [mutant phenotype: PMID 14978214]
Other statements:
- ARR1 (located in cytoplasm) [direct assay: PMID 15147884]
- ARR1 (located in nucleus) [direct assay: PMID 15147884]